host glycan degradation locus of Bacteroides thetaiotaomicron (PUL0467)

Experimentally studied polysaccharide utilization locus (dbCAN-PUL).
Substrate: host glycan
Direction: degradation
Organism: Bacteroides thetaiotaomicron
Genome: AE015928.1 , 1998220-2027198
Loci: BT1623-BT1636
Evidence: microarray, qPCR, expression of recombinant proteins, RNA-Seq, differential gene expression
PMID: 18996345+31160824
CAZyme families: GH18,GH2,GH20,GH29|CBM32
Paper: Mucosal glycan foraging enhances fitness and transmission of a saccharolytic human gut bacterial symbiont. 18996345, Cell Host Microbe. 2008 Nov 13;4(5):447-57. doi: 10.1016/j.chom.2008.09.007.

The distal human gut is a microbial bioreactor that digests complex carbohydrates. The strategies evolved by gut microbes to sense and process diverse glycans have important implications for the assembly and operation of this ecosystem. The human gut-derived bacterium Bacteroides thetaiotaomicron forages on both host and dietary glycans. Its ability to target these substrates resides in 88 polysaccharide utilization loci (PULs), encompassing 18% of its genome. Whole genome transcriptional profiling and genetic tests were used to define the mechanisms underlying host glycan foraging in vivo and in vitro. PULs that target all major classes of host glycans were identified. However, mucin O-glycans are the principal host substrate foraged in vivo. Simultaneous deletion of five genes encoding ECF-sigma transcription factors, which activate mucin O-glycan utilization, produces defects in bacterial persistence in the gut and in mother-to-offspring transmission. Thus, PUL-mediated glycan catabolism is an important component in gut colonization and may impact microbiota ecology.

Genes in order:

BT_1623, 1-1176 (-): transporter, TC 1.A.23.4.5
BT_1624, 1311-2858 (-): putative secreted sulfatase
BT_1625, 2945-4762 (-): CAZyme, GH29 + CBM32
BT_1626, 4930-7998 (-): CAZyme, GH2
BT_1627, 8027-10357 (-): CAZyme, GH20
BT_1628, 10373-12112 (-): putative sulfatase yidJ
BT_1629, 12158-13939 (-): hypothetical protein
BT_1630, 13985-15760 (-): SusD homolog
BT_1631, 15816-19175 (-): transporter, TC 1.B.14.6.1
BT_1632, 19206-20870 (-): CAZyme, GH18
BT_1633, 21133-21876 (-): mannose-1-phosphate guanyltransferase
BT_1634, 21885-23315 (-): putative aminoglycoside phosphotransferase
BT_1635, 23447-27412 (+): transcription factor, HTH_11,HTH_AraC,DBD-SUPERFAMILY + 0035607
BT_1636, 27450-28979 (+): arylsulfatase precursor